MNXR180748: 1,2-diacyl-sn-glycerol acylhydrolase (16:0/18:1(11Z))

Reaction: 1,2-Diacyl-sn-glycerol (1-hexadecanoyl,2-(11Z)-octadecenoyl, 16:0/18:1(11Z)) (MNXM145578) + H2O (WATER) = 1-monoacylglycerol (16:0) (MNXM147358) + octadecenoate (MNXM65309)
Not balanced or not checked.
Compounds:
- 1,2-Diacyl-sn-glycerol (1-hexadecanoyl,2-(11Z)-octadecenoyl, 16:0/18:1(11Z)) (MNXM145578; biggM:12dgr16018111Z)
- H2O (WATER; mnx:WATER), H2O, charge 0, SMILES [H]O[H]
- 1-monoacylglycerol (16:0) (MNXM147358; biggM:mag160)
- octadecenoate (MNXM65309; chebi:78049), CO2*, charge -1, SMILES [*]C(=O)[O-]

The same reaction in each source database:
- ModelSEED rxn34869 (1,2-diacyl-sn-glycerol acylhydrolase (16:0/18:1(11Z)); R_DAGAH16018111Z): H2O + 1,2-Diacyl-sn-glycerol (1-hexadecanoyl,2-(11Z)-octadecenoyl, 16:0/18:1(11Z)) = H+ + octadecenoate + 1-monoacylglycerol (16:0)
